Compound: Novapikromycin
KEGG compound C20740

Properties:
  Formula: C28H47NO9
  Exact mass: 541.3251
  Mol weight: 541.67

Reactions:
  Narbomycin + 4 Reduced ferredoxin + 4 H+ + 2 Oxygen <=> Novapikromycin + 4 Oxidized ferredoxin + 2 H2O (R10627, EC 1.14.15.33, 1.14.13.185)

Pathways:
  Biosynthesis of 12-, 14- and 16-membered macrolides (map00522)
  Biosynthesis of secondary metabolites (map01110)

Classification:
  Lipids > PK  Polyketides > PK04 Macrolides and lactone polyketides

Cross-references:
  PubChem: 254741208
